Caption: Oxidative and isomerization pathways of periplasmic disulfide bond formation (Dsb systems) in Escherichia coli and the model Campylobacterota Campylobacter jejuni and Helicobacter pylori. The figure illustrates the diversity and organization of Dsb proteins responsible for the introduction and isomerization of disulfide bonds in periplasmic substrates. While E. coli utilizes a well-characterized DsbA–DsbB and DsbC–DsbD pathway, C. jejuni and H. pylori exhibit distinct variants of the system. In C. jejuni, two periplasmic oxidoreductases DsbA1, DsbA2, and the inner membrane protein DsbB mediate disulfide introduction, with the isomerization pathway involving periplasmic C8J_1298 and membrane proteins DsbD and DsbI. DsbI is an EcDsbB homolog that does not interact with either CjDsbA1 or CjDsbA2 and probably plays a role in the reductive pathway. H. pylori lacks the classical oxidoreductase DsbA and its redox partner DsbB. Instead, it utilizes the periplasmic protein DsbK (HP0231), which resembles EcDsbG/C and its partner DsbI, an atypical homolog of EcDsbB, for oxidation, and CcmG (Hp0377) and HP0265 as part of the isomerization system. The interactions between proteins are depicted in the figure as arrows. Question marks denote interactions whose precise nature remains to be elucidated
Paper: The Extracytoplasmic Protein Quality Control System in Pathogenic Campylobacterota: Its Role in Bacterial Virulence and Maintaining Cellular Envelope Proteostasis. Renata Godlewska, et al. Int J Mol Sci. 2025 Sep;26(17). PMC12428200, F4
Pathway figure: Oxidative and isomerization pathways of periplasmic disulfide bond formation (Dsb systems) in Escherichia coli and the model Campylobacterota Campylobacter jejuni and Helicobacter pylori
